UMP biosynthesis via salvage pathway in Natronomonas pharaonis (strain ATCC 35678 / DSM 2160 / CIP 103997 / JCM 8858 / NBRC 14720 / NCIMB 2260 / Gabara) (Halobacterium pharaonis)

Class: Pyrimidine metabolism

Sub-pathway: UMP from uracil
Step 1 of 1: Uracil phosphoribosyltransferase, gene upp (NP_1408A), UniProt Q3ISU0, EC 2.4.2.9
  UMP + diphosphate = 5-phospho-alpha-D-ribose 1-diphosphate + uracil [RHEA:13017]
  Cofactors: Mg(2+)
  Regulation: Allosterically activated by GTP.
  Function: Catalyzes the conversion of uracil and 5-phospho-alpha-D-ribose 1-diphosphate (PRPP) to UMP and diphosphate.
  Evidence for the pathway: by sequence model
